Glutathione production and turnover in RBC
Mechanisms tagging senescent red blood cells for clearance in healthy humans. Hans U. Lutz, et al. Front Physiol. 2013;4:387. PMC3872327, Figure 1

Glutathione production and turnover in RBC. Schematically presented are substrate delivery, glutathione synthesis, and glutathione handling in RBC. EMP stands for Embden-Meyerhof pathway (anaerobic glycolysis). HPS denotes hexose monophosphate shunt (pentose phosphate pathway). G-6P and 6 PG stand for glucose-6-phosphate and 6-phosphogluconolacton respectively. Glu, Gln, Gly, Cys, Ala, and Asp stand for glutamate, glutamine, glycine, cysteine, alanine, and aspartate respectively.
